Calcrl
Organism: Rattus norvegicus
Protein name: Calcitonin gene-related peptide type 1 receptor

Ligands in cell-cell communication lists:
Adm (Pro-adrenomedullin): listed by ConnectomeDB2025; PMID 7592696, 9620797
Adm2 (Protein ADM2): listed by ConnectomeDB2025; inferred from the human pair; PMID 14615490
Calca (Calcitonin gene-related peptide 1): listed by ConnectomeDB2025; inferred from the human pair; PMID 12234182, 14668209, 8626685, 9620797
Calcb (Calcitonin gene-related peptide 2): listed by ConnectomeDB2025; PMID 27784654